diphenylcyclopropenone
Homo sapiens, Comparative Toxicogenomics Database, MeSH C029402

Diphenylcyclopropenone results in increased expression of mRNA:
- ADM, ANKRD37, FOS, FOSL1, SRXN1 (PMID 25236440)
- HMOX1, MAFF, MT1A, MT2A, TXN (PMID 20491607)

Diphenylcyclopropenone results in decreased expression of mRNA:
- CDK12, DNMT3B, RBM5, STC2 (PMID 25236440)
